Automatic matches of the figure's words to Homo sapiens gene names (unchecked): PLG, STAT3, PTGS2, ICAM1, VCAM1, PIN1, SMAD2, SMAD3, SMAD4

Caption: Potential Mechanisms of the Draconis Resina on Cardiovascular Diseases. (A) Prevention of Thrombosis. Plasmin participates in the conversion of fibrinogen to fibrin degradation product. Normally, u-PA and t-PA could promote plasminogen conversion to plasmin. PAI-1 inhibits plasminogen conversion when combined with u-PA or t-PA (left). Loureirin B can reduce the binding of PAI-1 to u-PA or t-PA and promote Plasminogen conversion (right). (B) Inhibition of Inflammatory Responses. DR alleviates inflammation by regulating MAPKs, PPAR, NF-κB, JAK/STAT3, PI3K/AKT/mTOR signaling pathways. (C) Alleviating Oxidative Stress. DR improves oxidative stress by affecting MDA, SOD and LDH levels. (D) Improving Endothelial Function. LTC regulates the MAPK/IKK/IκB/NF-κB signaling pathway to improve endothelial function. (E) Anti-myocardial Fibrosis. DR regulates the TGF-β1/Smad signaling pathway affected by PIN1 and PAI-1 against fibrosis. (AKT: Protein kinase B; DR: Draconis Resina; ICAM-1: Intercellular adhesion molecule - 1; IKK: IκB kinase; IL-1β: Interleukin - 1β; IL-6: Interleukin - 6; IL-8: Interleukin - 8; JAK: Janus kinase; LDH: Lactate dehydrogenase; LPS: Lipopolysaccharide; LTC: Longxue tongluo capsule; MAPK: Mitogen - activated protein kinase; MCP-1: Monocyte chemotactic protein - 1; MDA: Malondialdehyde; mTOR: Mammalian target of rapamycin; NF-κB: Nuclear factor - κB; ox-LDL: Oxidized low - density lipoprotein; PAI-1: Plasminogen activator inhibitor - 1; PI3K: Phosphoinositide 3 - kinase; Pin1: Peptidyl - prolyl cis - trans isomerase NIMA - interacting protein 1; PPAR: Peroxisome proliferator - activated receptor; PTGS: Prostaglandin - endoperoxide synthase; ROS: Reactive oxygen species; SATAT: Signal transducer and activator of transcription; SOD: Superoxide dismutase; TGF-β1: Transforming growth factor - β1; TNFα: Tumor necrosis factor - α; t-PA: Tissue - type plasminogen activator; TβR: Transforming growth factor - β receptor; u-PA: Urokinase - type plasminogen activator; VCAM-1: Vascular cell adhesion molecule - 1)
Paper: Potential therapeutic mechanisms of Draconis Resina in cardiovascular diseases-a narrative review. Jing Wang, et al. Front Pharmacol. 2025;16(NA). PMC11922957, F5
Pathway figure: Mechanisms of the Draconis Resina on Cardiovascular Diseases
